Organism: Rubrobacter xylanophilus (strain DSM 9941 / JCM 11954 / NBRC 16129 / PRD-1)

Sub-pathway: (S)-dihydroorotate from bicarbonate
Step 1 of 3: Carbamoyl phosphate synthase large chain, gene carB (Rxyl_1477), UniProt Q1AVY9, EC 6.3.4.16, 6.3.5.5
  hydrogencarbonate + L-glutamine + 2 ATP + H2O = carbamoyl phosphate + L-glutamate + 2 ADP + phosphate + 2 H(+) [RHEA:18633]
  hydrogencarbonate + NH4(+) + 2 ATP = carbamoyl phosphate + 2 ADP + phosphate + 2 H(+) [RHEA:18029]
  Cofactors: Mg(2+), Mn(2+)
  Function: Large subunit of the glutamine-dependent carbamoyl phosphate synthetase (CPSase). CPSase catalyzes the formation of carbamoyl phosphate from the ammonia moiety of glutamine, carbonate, and phosphate donated by ATP, constituting the first step of 2 biosynthetic pathways, one leading to arginine and/or urea and the other to pyrimidine nucleotides. The large subunit (synthetase) binds the substrates ammonia (free or transferred from glutamine from the small subunit), hydrogencarbonate and ATP and carries out an ATP-coupled ligase reaction, activating hydrogencarbonate by forming carboxy phosphate which reacts with ammonia to form carbamoyl phosphate.
  Evidence for the pathway: by sequence model
Step 2 of 3: Aspartate carbamoyltransferase catalytic subunit, gene pyrB (Rxyl_1480), UniProt Q1AVY6, EC 2.1.3.2
  carbamoyl phosphate + L-aspartate = N-carbamoyl-L-aspartate + phosphate + H(+) [RHEA:20013]
  Evidence for the pathway: by sequence model
Step 3 of 3: Dihydroorotase, gene pyrC (Rxyl_1479), UniProt Q1AVY7, EC 3.5.2.3
  (S)-dihydroorotate + H2O = N-carbamoyl-L-aspartate + H(+) [RHEA:24296]
  Cofactors: Zn(2+)
  Function: Catalyzes the reversible cyclization of carbamoyl aspartate to dihydroorotate.
  Evidence for the pathway: by sequence model

Pathway: UMP biosynthesis via de novo pathway (pyrimidine metabolism) in Rubrobacter xylanophilus (strain DSM 9941 / JCM 11954 / NBRC 16129 / PRD-1).
